Organism: Lactobacillus delbrueckii subsp. bulgaricus (strain ATCC BAA-365 / Lb-18)

Sub-pathway: N-acetyl-alpha-D-glucosamine 1-phosphate from alpha-D-glucosamine 6-phosphate (route II)
Step 2 of 2: Bifunctional protein GlmU, gene glmU (LBUL_0303), UniProt Q04C57, EC 2.7.7.23, 2.3.1.157
  alpha-D-glucosamine 1-phosphate + acetyl-CoA = N-acetyl-alpha-D-glucosamine 1-phosphate + CoA + H(+) [RHEA:13725]
  N-acetyl-alpha-D-glucosamine 1-phosphate + UTP + H(+) = UDP-N-acetyl-alpha-D-glucosamine + diphosphate [RHEA:13509]
  Cofactors: Mg(2+)
  Location: Cytoplasm
  Evidence for the pathway: by sequence model

Sub-pathway: UDP-N-acetyl-alpha-D-glucosamine from N-acetyl-alpha-D-glucosamine 1-phosphate
Step 1 of 1: Bifunctional protein GlmU, gene glmU (LBUL_0303), UniProt Q04C57, EC 2.7.7.23, 2.3.1.157
  alpha-D-glucosamine 1-phosphate + acetyl-CoA = N-acetyl-alpha-D-glucosamine 1-phosphate + CoA + H(+) [RHEA:13725]
  N-acetyl-alpha-D-glucosamine 1-phosphate + UTP + H(+) = UDP-N-acetyl-alpha-D-glucosamine + diphosphate [RHEA:13509]
  Cofactors: Mg(2+)
  Location: Cytoplasm
  Function: Catalyzes the last two sequential reactions in the de novo biosynthetic pathway for UDP-N-acetylglucosamine (UDP-GlcNAc). The C-terminal domain catalyzes the transfer of acetyl group from acetyl coenzyme A to glucosamine-1-phosphate (GlcN-1-P) to produce N-acetylglucosamine-1-phosphate (GlcNAc-1-P), which is converted into UDP-GlcNAc by the transfer of uridine 5-monophosphate (from uridine 5-triphosphate), a reaction catalyzed by the N-terminal domain.
  Evidence for the pathway: by sequence model

Pathway: UDP-N-acetyl-alpha-D-glucosamine biosynthesis (nucleotide-sugar biosynthesis) in Lactobacillus delbrueckii subsp. bulgaricus (strain ATCC BAA-365 / Lb-18).
